MNXR203472: reaction in the MetaNetX namespace

Reaction: UDP + mogroside VX + H(+) = UDP-alpha-D-glucose + mogroside IVX
Mass and charge balanced.

The same reaction in each source database:
- Rhea 81959: mogroside IVX + UDP-alpha-D-glucose = mogroside VX + UDP + H(+)
